# SNF2h-cohesin-NuRD complex

Organism: Homo sapiens

## Subunits
Bromodomain adjacent to zinc finger domain protein 1A (BAZ1A, UniProt Q9NRL2). Component of the ACF complex, an ATP-dependent chromatin remodeling complex, that regulates spacing of nucleosomes using ATP to generate evenly spaced nucleosomes along the chromatin. The ATPase activity of the complex is regulated by the length of flanking DNA. Also involved in facilitating the DNA replication process. BAZ1A is the accessory, non-catalytic subunit of the complex which can enhance and direct the process provided by the ATPase subunit, SMARCA5, probably through targeting pericentromeric heterochromatin in late S phase. Moves end-positioned nucleosomes to a predominantly central position. May have a role in nuclear receptor-mediated transcription repression.
Chromodomain-helicase-DNA-binding protein 3 (CHD3, UniProt Q12873), EC 3.6.4.12. Component of the histone deacetylase NuRD complex which participates in the remodeling of chromatin by deacetylating histones. Required for anchoring centrosomal pericentrin in both interphase and mitosis, for spindle organization and centrosome integrity.
Histone deacetylase 1 (HDAC1, UniProt Q13547), EC 3.5.1.98. Responsible for the deacetylation of lysine residues on the N-terminal part of the core histones (H2A, H2B, H3 and H4). Histone deacetylation gives a tag for epigenetic repression and plays an important role in transcriptional regulation, cell cycle progression and developmental events. Histone deacetylases act via the formation of large multiprotein complexes. Deacetylates SP proteins, SP1 and SP3, and regulates their function. Component of the BRG1-RB1-HDAC1 complex, which negatively regulates the CREST-mediated transcription in resting neurons. Upon calcium stimulation, HDAC1 is released from the complex and CREBBP is recruited, which facilitates transcriptional activation. Deacetylates TSHZ3 and regulates its transcriptional repressor activity. Deacetylates 'Lys-310' in RELA and thereby inhibits the transcriptional activity of NF-kappa-B. Deacetylates NR1D2 and abrogates the effect of KAT5-mediated relieving of NR1D2 transcription repression activity. Component of a RCOR/GFI/KDM1A/HDAC complex that suppresses, via histone deacetylase (HDAC) recruitment, a number of genes implicated in multilineage blood cell development. Involved in CIART-mediated transcriptional repression of the circadian transcriptional activator: CLOCK-ARNTL/BMAL1 heterodimer. Required for the transcriptional repression of circadian target genes, such as PER1, mediated by the large PER complex or CRY1 through histone deacetylation.
Histone deacetylase 2 (HDAC2, UniProt Q92769), EC 3.5.1.98. Forms transcriptional repressor complexes by associating with MAD, SIN3, YY1 and N-COR. Interacts in the late S-phase of DNA-replication with DNMT1 in the other transcriptional repressor complex composed of DNMT1, DMAP1, PCNA, CAF1. Deacetylates TSHZ3 and regulates its transcriptional repressor activity
Methyl-CpG-binding domain protein 2 (MBD2, UniProt Q9UBB5). Binds CpG islands in promoters where the DNA is methylated at position 5 of cytosine within CpG dinucleotides. Binds hemi-methylated DNA as well. Recruits histone deacetylases and DNA methyltransferases. Acts as transcriptional repressor and plays a role in gene silencing. Isoform 1 may enhance the activation of some unmethylated cAMP-responsive promoters. Reports about DNA demethylase activity of isoform 2 are contradictory
Methyl-CpG-binding domain protein 3 (MBD3, UniProt O95983). Acts as transcriptional repressor and plays a role in gene silencing. Does not bind to DNA by itself (PubMed:12124384). Binds to DNA with a preference for sites containing methylated CpG dinucleotides (in vitro). Binds to a lesser degree DNA containing unmethylated CpG dinucleotides (PubMed:24307175). Recruits histone deacetylases and DNA methyltransferases.
Metastasis-associated protein MTA1 (MTA1, UniProt Q13330). Transcriptional coregulator which can act as both a transcriptional corepressor and coactivator. As a part of the histone-deacetylase multiprotein complex (NuRD), regulates transcription of its targets by modifying the acetylation status of the target chromatin and cofactor accessibility to the target DNA. In conjunction with other components of NuRD, acts as a transcriptional corepressor of BRCA1, ESR1, TFF1 and CDKN1A. Acts as a transcriptional coactivator of BCAS3, PAX5 and SUMO2, independent of the NuRD complex. Stimulates the expression of WNT1 by inhibiting the expression of its transcriptional corepressor SIX3. Plays a role in the inflammatory responses, both as a target and as a component of the NF-kappa-B signaling and regulates a subset of proinflammatory cytokines such as IL1B, MIP2, and TNF. Regulates p53-dependent and -independent DNA repair processes following genotoxic stress. Regulates the stability and function of p53/TP53 by inhibiting its ubiquitination by COP1 and MDM2 thereby regulating the p53-dependent DNA repair. Plays an important role in tumorigenesis, tumor invasion, and metastasis. Involved in the epigenetic regulation of ESR1 expression in breast cancer in a TFAP2C, IFI16 and HDAC4/5/6-dependent manner. Plays a role in the regulation of the circadian clock and is essential for the generation and maintenance of circadian rhythms under constant light and for normal entrainment of behavior to light-dark (LD) cycles. Positively regulates the CLOCK-ARNTL/BMAL1 heterodimer mediated transcriptional activation of its own transcription and the transcription of CRY1. Regulates deacetylation of ARNTL/BMAL1 by regulating SIRT1 expression, resulting in derepressing CRY1-mediated transcription repression. Isoform Short binds to ESR1 and sequesters it in the cytoplasm and enhances its non-genomic responses.
Metastasis-associated protein MTA2 (MTA2, UniProt O94776). May be involved in the regulation of gene expression as repressor and activator. The repression might be related to covalent modification of histone proteins.
Double-strand-break repair protein rad21 homolog (RAD21, UniProt O60216). Cleavable component of the cohesin complex, involved in chromosome cohesion during cell cycle, in DNA repair, and in apoptosis. The cohesin complex is required for the cohesion of sister chromatids after DNA replication. The cohesin complex apparently forms a large proteinaceous ring within which sister chromatids can be trapped. At metaphase-anaphase transition, this protein is cleaved by separase/ESPL1 and dissociates from chromatin, allowing sister chromatids to segregate. The cohesin complex may also play a role in spindle pole assembly during mitosis. Also plays a role in apoptosis, via its cleavage by caspase-3/CASP3 or caspase-7/CASP7 during early steps of apoptosis: the C-terminal 64 kDa cleavage product may act as a nuclear signal to initiate cytoplasmic events involved in the apoptotic pathway.
Histone-binding protein RBBP4 (RBBP4, UniProt Q09028). Core histone-binding subunit that may target chromatin assembly factors, chromatin remodeling factors and histone deacetylases to their histone substrates in a manner that is regulated by nucleosomal DNA. Component of several complexes which regulate chromatin metabolism. These include the chromatin assembly factor 1 (CAF-1) complex, which is required for chromatin assembly following DNA replication and DNA repair; the core histone deacetylase (HDAC) complex, which promotes histone deacetylation and consequent transcriptional repression; the nucleosome remodeling and histone deacetylase complex (the NuRD complex), which promotes transcriptional repression by histone deacetylation and nucleosome remodeling; the PRC2/EED-EZH2 complex, which promotes repression of homeotic genes during development; and the NURF (nucleosome remodeling factor) complex.
Histone-binding protein RBBP7 (RBBP7, UniProt Q16576). Core histone-binding subunit that may target chromatin remodeling factors, histone acetyltransferases and histone deacetylases to their histone substrates in a manner that is regulated by nucleosomal DNA. Component of several complexes which regulate chromatin metabolism. These include the type B histone acetyltransferase (HAT) complex, which is required for chromatin assembly following DNA replication; the core histone deacetylase (HDAC) complex, which promotes histone deacetylation and consequent transcriptional repression; the nucleosome remodeling and histone deacetylase complex (the NuRD complex), which promotes transcriptional repression by histone deacetylation and nucleosome remodeling; and the PRC2/EED-EZH2 complex, which promotes repression of homeotic genes during development; and the NURF (nucleosome remodeling factor) complex.
SWI/SNF-related matrix-associated actin-dependent regulator of chromatin subfamily A member 5 (SMARCA5, UniProt O60264), EC 3.6.4.-. Helicase that possesses intrinsic ATP-dependent nucleosome-remodeling activity. Complexes containing SMARCA5 are capable of forming ordered nucleosome arrays on chromatin; this may require intact histone H4 tails. Also required for replication of pericentric heterochromatin in S-phase specifically in conjunction with BAZ1A. Probably plays a role in repression of polI dependent transcription of the rDNA locus, through the recruitment of the SIN3/HDAC1 corepressor complex to the rDNA promoter. Essential component of the WICH complex, a chromatin remodeling complex that mobilizes nucleosomes and reconfigures irregular chromatin to a regular nucleosomal array structure. The WICH complex regulates the transcription of various genes, has a role in RNA polymerase I and RNA polymerase III transcription, mediates the histone H2AX phosphorylation at 'Tyr-142', and is involved in the maintenance of chromatin structures during DNA replication processes. Essential component of the NoRC (nucleolar remodeling complex) complex, a complex that mediates silencing of a fraction of rDNA by recruiting histone-modifying enzymes and DNA methyltransferases, leading to heterochromatin formation and transcriptional silencing.
Structural maintenance of chromosomes protein 1A (SMC1A, UniProt Q14683). Involved in chromosome cohesion during cell cycle and in DNA repair. Central component of cohesin complex. The cohesin complex is required for the cohesion of sister chromatids after DNA replication. The cohesin complex apparently forms a large proteinaceous ring within which sister chromatids can be trapped. At anaphase, the complex is cleaved and dissociates from chromatin, allowing sister chromatids to segregate. The cohesin complex may also play a role in spindle pole assembly during mitosis. Involved in DNA repair via its interaction with BRCA1 and its related phosphorylation by ATM, or via its phosphorylation by ATR. Works as a downstream effector both in the ATM/NBS1 branch and in the ATR/MSH2 branch of S-phase checkpoint.
Structural maintenance of chromosomes protein 3 (SMC3, UniProt Q9UQE7). Central component of cohesin, a complex required for chromosome cohesion during the cell cycle. The cohesin complex may form a large proteinaceous ring within which sister chromatids can be trapped. At anaphase, the complex is cleaved and dissociates from chromatin, allowing sister chromatids to segregate. Cohesion is coupled to DNA replication and is involved in DNA repair. The cohesin complex plays also an important role in spindle pole assembly during mitosis and in chromosomes movement.
Cohesin subunit SA-1 (STAG1, UniProt Q8WVM7). Component of cohesin complex, a complex required for the cohesion of sister chromatids after DNA replication. The cohesin complex apparently forms a large proteinaceous ring within which sister chromatids can be trapped. At anaphase, the complex is cleaved and dissociates from chromatin, allowing sister chromatids to segregate. The cohesin complex may also play a role in spindle pole assembly during mitosis.
Cohesin subunit SA-2 (STAG2, UniProt Q8N3U4). Component of cohesin complex, a complex required for the cohesion of sister chromatids after DNA replication. The cohesin complex apparently forms a large proteinaceous ring within which sister chromatids can be trapped. At anaphase, the complex is cleaved and dissociates from chromatin, allowing sister chromatids to segregate. The cohesin complex may also play a role in spindle pole assembly during mitosis.